Reactions and enzymes of one metabolic pathway
- phospholipase A2 (EC 3.1.1.4) [Homo sapiens ABHD3, PLA2G1B, PLA2G4A, PLA2G4B, PLA2G4C, PLA2G4D, PLA2G4E, PLA2G4F, PLA2G3, PLA2G5, PLA2G2A, PLA2G2D; Mus musculus Abhd3, Pla2g1b, Pla2g4a, Pla2g4b, Pla2g4c, Pla2g4d, Pla2g4e, Pla2g4f, Pla2g3, Pla2g5, Pla2g2a, Pla2g2c; Saccharomyces cerevisiae S288C LPL1; Escherichia coli K-12 pldA; Arabidopsis thaliana PLA2-ALPHA, PLA2-BETA, PLA2-GAMMA, PLA2-DELTA]: [glycerolipid]-(4Z,7Z,10Z,13Z,16Z,19Z)-docosahexaenoate + H2O = (4Z,7Z,10Z,13Z,16Z,19Z)-docosahexaenoate + glycerolipid + H+
   note: natural substrates
   ids: MetaCyc RXN-16138
-  (EC 1.14.99): (4Z,7Z,10Z,13Z,16Z,19Z)-docosahexaenoate + dioxygen + reduced two electron carrier = 17(R)-HDoHE + H2O + oxidized electron carrier
   note: natural substrates, generic
   ids: MetaCyc RXN66-498
- arachidonate 5-lipoxygenase (EC 1.13.11.34) [Homo sapiens ALOX5; Mus musculus Alox5]: 17(R)-HDoHE + dioxygen = (7S,17R)-17-hydroxy-7-hydroperoxydocosahexaenoate
   note: natural substrates
   ids: MetaCyc RXN66-499
- arachidonate 5-lipoxygenase (EC 1.13.11.34) [Homo sapiens ALOX5; Mus musculus Alox5]: 17(R)-HDoHE + dioxygen = (4S,17R)-17-hydroxy-4-hydroperoxydocosahexaenoate
   note: natural substrates
   ids: MetaCyc RXN66-503
- arachidonate 5-lipoxygenase (EC 1.13.11.34) [Homo sapiens ALOX5; Mus musculus Alox5]: (7S,17R)-17-hydroxy-7-hydroperoxydocosahexaenoate = 7(8)-epoxy-17R-hydroxy-docosahexaenoate + H2O
   note: natural substrates
   ids: MetaCyc RXN66-500
- arachidonate 5-lipoxygenase (EC 1.13.11.34) [Homo sapiens ALOX5; Mus musculus Alox5]: (4S,17R)-17-hydroxy-4-hydroperoxydocosahexaenoate = 4,5-epoxy-17R-hydroxy-docosahexaenoate + H2O
   note: natural substrates
   ids: MetaCyc RXN66-504
-  (EC 3.3.2): 7(8)-epoxy-17R-hydroxy-docosahexaenoate + H2O = aspirin triggered resolvin D1
   note: natural substrates
   ids: MetaCyc RXN66-501
-  (EC 3.3.2): 7(8)-epoxy-17R-hydroxy-docosahexaenoate + H2O = aspirin triggered resolvin D2
   note: natural substrates
   ids: MetaCyc RXN66-502
-  (EC 3.3.2): 4,5-epoxy-17R-hydroxy-docosahexaenoate + H2O = aspirin triggered resolvin D3
   note: natural substrates
   ids: MetaCyc RXN66-505
-  (EC 3.3.2): 4,5-epoxy-17R-hydroxy-docosahexaenoate + H2O = aspirin triggered resolvin D4
   note: natural substrates
   ids: MetaCyc RXN66-506
Gene names in square brackets are Swiss-Prot proteins with that EC number.

Pathway: aspirin triggered resolvin D biosynthesis (MetaCyc pathway; reactions matched in BKMS-react)